superpathway of ergotamine biosynthesis (MetaCyc pathway)

16 reactions in ModelSEED biochemistry, ordered through shared intermediates.

1. L-Tryptophan + DMAPP => PPi + 4-(3-Methylbut-2-enyl)-L-tryptophan
  Dimethylallyl-diphosphate:L-tryptophan dimethylallyltransferase, rxn01212; EC 2.5.1.34
2. S-Adenosyl-L-methionine + 4-(3-Methylbut-2-enyl)-L-tryptophan <=> S-Adenosyl-homocysteine + H+ + 4-DMA L-abrine
  RXN-11386.c, rxn21759; EC 2.1.1.261
3. 4-DMA L-abrine <=> chanoclavin
  RXN-11389.c, rxn21772
4. chanoclavin => H2O + Agroclavine
  RXN-11390.c, rxn21773
5. Agroclavine => Elymoclavine
  RXN-11411.c, rxn21792
6. O2 + Elymoclavine => H2O + H+ + ergoline-8-carboxylic acid
  RXN-11394.c, rxn21777
7. Lysergic acid => ergoline-8-carboxylic acid
  RXN-11395.c, rxn21778
8. 3 H2O + 2 H+ + Ergotamine => L-Alanine + L-Phenylalanine + L-Proline + Lysergic acid
  RXN-11399.c, rxn21781
9. L-Alanine + L-Phenylalanine + H+ + L-Proline + Lysergic acid + Acceptor <=> 3 H2O + Ergotamine + Donor-H2
  unnamed reaction, rxn45262
10. NADPH + H+ + 6,8-Dimethyl-6,7,8,9-tetradehydroergoline => NADP + Agroclavine
  agroclavine:NADP+ oxidoreductase, rxn40088; EC 1.5.1.46
11. NADPH + O2 + H+ + Agroclavine => H2O + NADP + Elymoclavine
  argoclavine monooxygenase, rxn43183
12. NADPH + O2 + Elymoclavine => 2 H2O + NADP + elymoclavine aldehyde
  unnamed reaction, rxn45863
13. NADPH + O2 + H+ + elymoclavine aldehyde => H2O + NADP + ergoline-8-carboxylic acid
  unnamed reaction, rxn48343
14. NAD + chanoclavin <=> NADH + H+ + Chanoclavine-I aldehyde
  unnamed reaction, rxn43395; EC 1.1.1.332; dG'0 6.9 +/- 0.3 kcal/mol (eQuilibrator)
15. Chanoclavine-I aldehyde => H2O + 6,8-Dimethyl-6,7,8,9-tetradehydroergoline
  unnamed reaction, rxn45161
16. H2O + 2 H+ + 2 Acceptor + 4-DMA L-abrine <=> CO2 + chanoclavin + 2 Donor-H2
  unnamed reaction, rxn47523

Classes: Indole Alkaloid Biosynthesis; Alkaloid Biosynthesis; Nitrogen-Containing Secondary Compound Biosynthesis; Secondary Metabolite Biosynthesis

Contains: chanoclavine I aldehyde biosynthesis; ergotamine biosynthesis